Pathway figure: Putative mechanisms linking gut microbiota and metabolites to the susceptibility of heart health abnormalities
Paper: Gut Microbiota‐Associated Metabolites Affected the Susceptibility to Heart Health Abnormality in Young Migrants at High‐Altitude. Yongqiang Zhou, et al. Exploration (Beijing). 2025 Aug;5(4). PMC12380068, F7

Caption: Putative mechanisms linking gut microbiota and metabolites to the susceptibility of heart health abnormalities. (A–D) The inhibition of gut oxidative phosphorylation (D) was positively correlated with the decrease of the abundance of HH‐N‐enriched species, and the NADH required in mitochondria was reduced, resulting in the reduction of the level of MA shuttle (B) and TCA (C), and the concentrations of related serum metabolites (L‐Asp, α‐KG). Due to the decreased concentrations of TCA (C) and MA shuttle (B) substrate (L‐Asp, α‐KG), myocardial cells were mainly powered by glycolysis (A), the gluconeogenesis pathway was inhibited (A), lactate accumulation, and myocardial cells were damaged. Blue boxes with write downward arrow indicate species reduced in HH‐A group. Red boxes with write upward arrow indicate species enriched in HH‐A group. Red boxes with black downward arrows, upward arrows, horizontal lines, and crosses indicate that serum metabolites were decreased, increased, unchanged, and not detected in the HH‐A group, respectively. Blue boxes with black downward arrows, upward arrows, horizontal lines, and crosses indicate that fecal metabolites were decreased, increased, unchanged, and not detected in the HH‐A group, respectively. The red and blue dashed arrows indicate that the species are positively or negatively correlated with the expression level of enzymes, respectively
